Relations of Homo sapiens WDR13 in Comparative Toxicogenomics Database, through Pathway Commons

WDR13 is affected by 2,2',4,4'-Tetrabromodiphenyl ether [PMID 31675489]; 2,4,6-tribromophenol [PMID 31675489]; 2,4-dibromophenyl 2,4,6-tribromophenyl ether [PMID 31675489]; N(alpha)-methyl-L-tryptophan [PMID 31054353]; acrolein [PMID 32699268]; acrylamide [PMID 32763439]; alpha-pinene [PMID 32699268]; benzo[a]pyrene [PMID 27901495]; bisphenol A [PMID 31675489]; copper(II) sulfate [PMID 19549813]; coumarin [PMID 35688186]; cyclosporin A [PMID 20106945, 25562108, 27989131]; ivermectin [PMID 32959892]; ozone [PMID 32699268]; paracetamol [PMID 21420995]; tunicamycin [PMID 29453283]; valproic acid [PMID 23179753, 29154799]; volatile organic compound [PMID 32699268]; zinc sulfate [PMID 12756304].